Category: Dynorphin Channel-forming Neuropeptide (Dynorphin)
Organism: Homo sapiens
Source: TCDB, family

Members (3):
- PDYN, PENK, PNOC